sigV regulon
Bacillus subtilis 168, SubtiWiki

RNA polymerase ECF-type sigma factor SigV

Regulator gene: RNA polymerase ECF(extracytoplasmic function)-type sigma factor (sigma(V))
Function: resistance to lytic enzymes
Locus: BSU_27120
References: PMID 21856855, 21926231, 26901131

Activated targets (22):
Operon dltX-dltA-dltB-dltC-dltD-dltE
  - dltX (BSU_38499), membrane microprotein: sigma factor
  - dltA (BSU_38500), D-alanyl-D-alanine carrier protein ligase: sigma factor
  - dltB (BSU_38510), D-alanine transfer from DltC to undecaprenol-phosphate: sigma factor
  - dltC (BSU_38520), D-alanine carrier protein: sigma factor
  - dltD (BSU_38530), D-alanine transfer from undecaprenol-phosphate to the poly(glycerophosphate) chain: sigma factor
  - dltE (BSU_38540), D-alanine transfer from undecaprenol-phosphate to the poly(glycerophosphate) chain: sigma factor
Operon sigV-rsiV-oatA-yrhK
  - sigV (BSU_27120), RNA polymerase ECF-type sigma factor SigV: sigma factor
  - rsiV (BSU_27130), anti-sigma factor to SigV: sigma factor
  - oatA (BSU_27140), O-acetyl transferase: sigma factor
  - yrhK (BSU_27150), unknown: sigma factor
Operon ycgR-ycgQ
  - ycgR (BSU_03250), unknown: sigma factor
  - ycgQ (BSU_03240), unknown: sigma factor
- yebC (BSU_06380), unknown: sigma factor
- spoIIB (BSU_28060), facilitator of septal dissolution: sigma factor
- ushA, undecaprenyl-monophosphate sugar hydrolase: sigma factor
- pbpX (BSU_16950), penicillin-binding protein X: sigma factor
- sasA (BSU_38480), (p)ppGpp synthetase: sigma factor
Operon ddl-murF
  - ddl (BSU_04560), D-alanine-D-alanine ligase: sigma factor
  - murF (BSU_04570), UDP-N-acetylmuramoyl-L-alanyl-D-glutamyl-meso-2,6- diaminopimeloyl-D-alanyl-D-alanine synthetase: sigma factor
- abh (BSU_14480), transcriptional regulator: sigma factor
- bcrC (BSU_36530), undecaprenyl pyrophosphate phosphatase: sigma factor
- yqjL (BSU_23830), putative hydrolase: sigma factor
